Pathway figure: Pathophysiological Mechanisms That Alter the Autonomic Brain-Liver Communication in Metabolic Diseases
Paper: Pathophysiological Mechanisms That Alter the Autonomic Brain-Liver Communication in Metabolic Diseases. Anisia Silva, et al. Endocrinology. 2021 Nov;162(11):bqab164. PMC8455344, F1
Possible Homo sapiens genes, matched automatically to the figure's text: SORD, SARDH, SRL, NR1I2, NLRP4, AGER, MOK, TNF

Caption: Potential mechanisms contributing to hepatic diabetic neuropathy. A, The SAR pathway and oxidative stress. Hyperglycemia can promote sorbitol accumulation in cells, leading to oxidative stress. This in turn can lead to microvascular damages and neuropathy. B, Hyperglycemia-induced glycation. Glycation of proteins can alter their structure and function, leading to the production of AGEs. Through their action on RAGE, AGEs contribute to oxidative stress and inflammation. This results in alterations in neuronal functions and peripheral neuropathy. C, Inflammation. Neuropathy has been associated with increased pro-inflammatory cytokines. Abbreviations: AGEs, advanced glycation end products; RAGE, receptor for AGEs; SAR, sorbitol-aldose reductase; SORD, sorbitol dehydrogenase; TNFα, tumor necrosis factor α.
